MNXR198340: reaction in the MetaNetX namespace

Reaction: adenylyl-molybdopterin + tungstate = AMP + W-molybdopterin cofactor + H2O
Not balanced or not checked.
EC numbers: 2.10.1.M2

The same reaction in each source database:
- MetaCyc RXN-21297: molybdopterin adenine dinucleotide + tungstate + H+ => WO2-molybdopterin cofactor + AMP + H2O
